A drug group

Class
* Hormonal agent

This drug group is Growth hormone receptor agonist.
KEGG drug group DG03170

Members
* D02691  Somatropin (USP/INN); Somatropin (genetical recombination) (JAN); Human growth hormone (JAN)  <JP/US>
* D05884  Somatrem (USAN); Somatrem (genetical recombination) (JAN)
* D11194  Somapacitan (USAN/INN); Somapacitan (genetical recombination) (JAN)  <JP/US>
* D11486  Lonapegsomatropin (USAN/INN); Lonapegsomatropin (genetical recombination) (JAN)  <US>
